Selenocysteinyl-tRNA(Sec) biosynthesis in Mycobacteroides abscessus (strain ATCC 19977 / DSM 44196 / CCUG 20993 / CIP 104536 / JCM 13569 / NCTC 13031 / TMC 1543 / L948) (Mycobacterium abscessus)

Class: Aminoacyl-tRNA biosynthesis

Sub-pathway: L-seryl-tRNA(Sec) from L-serine and tRNA(Sec)
Step 1 of 1: Serine--tRNA ligase, gene serS (MAB_0153), UniProt B1MEI9, EC 6.1.1.11
  tRNA(Ser) + L-serine + ATP = L-seryl-tRNA(Ser) + AMP + diphosphate + H(+) [RHEA:12292]
  tRNA(Sec) + L-serine + ATP = L-seryl-tRNA(Sec) + AMP + diphosphate + H(+) [RHEA:42580]
  Location: Cytoplasm
  Function: Catalyzes the attachment of serine to tRNA(Ser). Is also able to aminoacylate tRNA(Sec) with serine, to form the misacylated tRNA L-seryl-tRNA(Sec), which will be further converted into selenocysteinyl-tRNA(Sec).
  Evidence for the pathway: by sequence model
